Dual specificity mitogen-activated protein kinase kinase 6 (MAP2K6, UniProt P52564)

Organism: Homo sapiens
EC: 2.7.12.2
Copies in the complex: 2

Reactions catalysed:
Mitogen-activated protein kinase 11 => Mitogen-activated protein kinase 11 + Phosphate

Reactions it takes part in:
Dual specificity mitogen-activated protein kinase kinase 6 => Dual specificity mitogen-activated protein kinase kinase 6 + Phosphate; catalysed by Serine/threonine-protein kinase PAK 1, Cell division control protein 42 homolog with GTP
Ras-related C3 botulinum toxin substrate 1 => Dual specificity mitogen-activated protein kinase kinase 4 + Dual specificity mitogen-activated protein kinase kinase 7 + Dual specificity mitogen-activated protein kinase kinase 3 + Dual specificity mitogen-activated protein kinase kinase 6
Dual specificity mitogen-activated protein kinase kinase 3 + Dual specificity mitogen-activated protein kinase kinase 6 => Mitogen-activated protein kinase 14

Regulation:
Dual specificity mitogen-activated protein kinase kinase 6 activates (+) Mitogen-activated protein kinase 14 with Magnesium
Dual specificity mitogen-activated protein kinase kinase 6 activates (+) Mitogen-activated protein kinase kinase kinase 9
Mitogen-activated protein kinase kinase kinase 9 activates (+) Dual specificity mitogen-activated protein kinase kinase 6
Mitogen-activated protein kinase kinase kinase 7 activates (+) Dual specificity mitogen-activated protein kinase kinase 6